Reaction: Chondroitin sulfate D (GlcNAc6S-GlcA2S) proteoglycan [side 1] = Chondroitin sulfate D (GlcNAc6S-GlcA2S) proteoglycan [side 2]
Mass and charge balanced. Transport between compartments.
Compounds:
- Chondroitin sulfate D (GlcNAc6S-GlcA2S) proteoglycan (MNXM7174; biggM:cspg_d)

The same reaction in each source database:
- BiGG: Chondroitin sulfate D (GlcNAc6S-GlcA2S) proteoglycan [extracellular] = Chondroitin sulfate D (GlcNAc6S-GlcA2S) proteoglycan [Golgi]
- BiGG: Chondroitin sulfate D (GlcNAc6S-GlcA2S) proteoglycan [lysosome] = Chondroitin sulfate D (GlcNAc6S-GlcA2S) proteoglycan [extracellular]
- BiGG: Chondroitin sulfate D (GlcNAc6S-GlcA2S) proteoglycan [model boundary] = Chondroitin sulfate D (GlcNAc6S-GlcA2S) proteoglycan [extracellular]

Names: Chondroitin sulfate D transport, golgi to extracellular; Chondroitin sulfate D transport, extracellular to lysosome; Chondroitin sulfate D (GlcNAc6S-GlcA2S) proteoglycan exchange

Source identifiers: BiGG CSPG_Dt, BiGG CSPG_Dtly, BiGG EX_cspg_d_e
MetaNetX MNXR96933
